Guanine degradation in Homo sapiens (Human)

Class: Purine metabolism

Sub-pathway: xanthine from guanine
Step 1 of 1: Guanine deaminase, gene GDA, UniProt Q9Y2T3, EC 3.5.4.3
  guanine + H2O + H(+) => xanthine + NH4(+) [RHEA:14665] PMID:10075721, PMID:22662200
  Cofactors: Zn(2+)
  Evidence for the pathway: experimental (PMID:10075721)
